A glycan

## Properties
  Mass: 2077.9 (Cer)
  Composition: (Gal)5 (GalNAc)1 (Glc)1 (GlcNAc)3 (LFuc)2 (Cer)1

Name of this glycan: (Gal)5 (GalNAc)1 (Glc)1 (GlcNAc)3 (LFuc)2 (Cer)1
KEGG glycan G03955

## Cross-references
  CCSD
  GlyTouCan: G03957WU
  JCGGDB: JCGG-STR006363
